Text mining of the figure suggests these Homo sapiens genes: TNF, EPHB2, ERBB2, PGR, APP, ESR1, ALOX12, EGFR

Caption: Active ingredient-target-pathway network diagram
Paper: Deciphering the anticoccidial mechanism of Qinghao Changshan formula through network pharmacology and molecular docking. Dong Tian, et al. Vet World. 2025 Aug;18(8). PMC12501535, F1
Pathway figure: Deciphering the anticoccidial mechanism of Qinghao Changshan formula through network pharmacology and molecular docking
